Seminoma
Organism: Homo sapiens
Source: DisGeNet, disease

Members (6):
- ENTPD6, FGFR3, HRAS, KIT, STK10, STK11